Pathway: 1,6-anhydro-N-acetylmuramate degradation
Organism: Paramagnetospirillum magneticum (strain ATCC 700264 / AMB-1) (Magnetospirillum magneticum)

Class: Amino-sugar metabolism

Member: Anhydro-N-acetylmuramic acid kinase, gene anmK (amb3034), UniProt Q2W2T7, EC 2.7.1.170
  1,6-anhydro-N-acetyl-beta-muramate + ATP + H2O = N-acetyl-D-muramate 6-phosphate + ADP + H(+) [RHEA:24952]
  Evidence for the pathway: by sequence model
